Organism: Drosophila melanogaster

Components:
1. divalent metal cation (CHEBI:60240)
2. Tcs6 (UniProt E1JIY8)
3. Tcs5 (UniProt Q9VRJ6)
4. Tcs3 (Probable tRNA N6-adenosine threonylcarbamoyltransferase, UniProt Q9VV41)

EC: 2.7.11.1, 2.3.1.234
Rhea reactions: RHEA:17989, RHEA:46608, RHEA:37059
Evidence: biological system reconstruction evidence based on inference from background scientific knowledge used in manual assertion (ECO:0005547)
References: PMID 34614169, PMID 28272317, PMID 25629598, PMID 23823807

Complex: KEOPS tRNA N6-adenosine threonylcarbamoyltransferase complex
Complex Portal accession: CPX-2246
Also called: EKC/KEOPS complex; Kinase, endopeptidase and other proteins of small size/endopeptidase-like and kinase associated to transcribed chromatin complex; Threonyl-carbamoyl transferase complex; TCTC complex

Catalyses the transfer of the threonylcarbamoyl-moiety of threonylcarbamoyladenylate (TCA) onto A37 of substrate tRNA in the cytoplasm. The N6-threonylcarbamoyladenosine (t6A) modification is present at position 37 of tRNAs that recognize ANN-codons, with N being any nucleotide, enhancing the codon-anti-codon interaction and is required for recognition of the AUG start codon. The modification is thus important for maintaining translational fidelity and also appears to play a role in transcription and telomere homeostasis. The unstable TCA intermediate is synthesised from ATP, threonine and bicarbonate by the Tcs1 (Q8SYJ9) enzyme. Appears to play a role in larval size and transformation to pupa.

Gene Ontology: N(6)-L-threonylcarbamoyladenine synthase activity (GO:0061711); maintenance of translational fidelity (GO:1990145); EKC/KEOPS complex (GO:0000408)